Pathway figure: Overexpression of TwSQS, TwSE, and TwOSC Regulates Celastrol Accumulation in Cambial Meristematic Cells and Dedifferentiated Cells
Paper: Overexpression of TwSQS, TwSE, and TwOSC Regulates Celastrol Accumulation in Cambial Meristematic Cells and Dedifferentiated Cells. Yadi Song, et al. Front Plant Sci. 2022;13:926715. PMC9284119, F5
Possible Homo sapiens genes, matched automatically to the figure's text: KLHL27, POR, DDC

Caption: The expression trends of genes involved in terpenoid biosynthetic pathway after overexpression of TwSQS, TwSE, and TwOSC based on . A black single arrow represents a one-step reaction, a black double arrow represents a multistep reaction, and a black dotted arrow represents unknown steps. The colored upward or downward arrows indicate corresponding increase and decrease in gene expression. Colored horizontal line represents no statistical significance between the overexpression group and the pH7WG2D control group. The SQS, SE, and OSC enzymes analyzed in this study are highlighted in red. OE, overexpression.
